Pathway figure: KSHV-deregulated NFKB signaling pathway in oncogenesis
Paper: The interplay between EBV and KSHV viral products and NF-κB pathway in oncogenesis. J. Charostad, et al. Infect Agent Cancer. 2020;15:62. PMC7559203, F3
Automatic matches of the figure's words to Homo sapiens gene names (unchecked): STAT3, BCL2, CXCR4, EZH2, IRF4, LAT, RAC1

Caption: KSHV-deregulated NF-κB signaling pathway in oncogenesis. *Constitutive activation; Transient or low activation of NF-κB results in KSHV lytic replication, whereas constitutive activation of NF-κB may leads to KSHV latency. Virus is capable of engaging signaling molecules in NF-κB activation process. MLT; MALT1, CLS; capillary-like structures, Lat; latent, Lyt/reA; lytic/reactivation
